Reaction: UDPglucuronate + Bisphenol A <-> UDP + Bisphenol A glucuronide (SABIO-RK)
MetaNetX Reaction: MNXR132325

Rattus norvegicus: glucuronosyltransferase (EC 2.4.1.17).
  Bisphenol A + UDPglucuronate => Bisphenol A glucuronide + UDP; pH 7.4, 37 °C; Vmax 3.817e-07 ± 4e-08 mol s^-1 g^-1, Km(Bisphenol A) 2.5e-05 M
  Bisphenol A + UDPglucuronate => Bisphenol A glucuronide + UDP; recombinant; pH 7.4, 37 °C; Km(Bisphenol A) 4.2e-05 M, Vmax 9.667e-09 ± 2.833e-09 mol s^-1 g^-1